Curated chemical-gene interactions, Comparative Toxicogenomics Database
Organism: Mus musculus

The compound results in increased activity of protein:
- Nfe2l2 (PMID 30114225)

Interactions in context:
- IDO1 gene mutant form results in decreased abundance of the compound (PMID 32871117)
- [NR1I2 protein affects the susceptibility to Pregnenolone Carbonitrile] which affects the abundance of the compound (PMID 38971454)
- TDO2 gene mutant form results in decreased abundance of the compound (PMID 32871117)

Compound: anthranilic acid (MeSH C031385)
